The mechanisms that lead to cell survival in MEN2A associated RET mutations that activate PI3K/Akt signaling: apoptosis suppression and enhanced cell cycle progression
The Phosphatidylinositol 3-Kinase/Akt Signaling Pathway in Medullary Thyroid Cancer. Susan C. Pitt, et al. Surgery. ;144(5):721-724. PMC3245622, F2

Schematic illustration of the mechanisms that lead to cell survival in MEN2A associated RET mutations that activate PI3K/Akt signaling: apoptosis suppression and enhanced cell cycle progression. RET mutations cause sustained signal transduction and up-regulation of the PI3K/Akt pathway, which then stimulates the expression of antiapoptotic proteins, such as Bcl-2. In addition, production of p21CIP1/WAF1 and p27KIP1, two cyclin-dependent kinase inhibitors, is decreased, while cyclin D1 generation increases. These changes in p21CIP1/WAF1, p27KIP1, and cyclin D1 enhance cell cycle progression, likely at the S-phase. Adapted from Drosten M, Hilken G, Böckmann M, Rödicker F, Mise N, Cranston AN, et al. Role of MEN2A-derived RET in maintenance and proliferation of medullary thyroid cancer. J NCI 2004;96:1231-9.
